Acetyl-CoA biosynthesis in Latilactobacillus sakei subsp. sakei (strain 23K) (Lactobacillus sakei subsp. sakei)

Class: Metabolic intermediate biosynthesis

Sub-pathway: acetyl-CoA from acetate
Step 1 of 2: Acetate kinase 1, gene ackA1 (LCA_0198), UniProt Q9X4M1, EC 2.7.2.1
  acetate + ATP = acetyl phosphate + ADP [RHEA:11352]
  Cofactors: Mg(2+), Mn(2+)
  Location: Cytoplasm
  Evidence for the pathway: by sequence model
